# Ap3-Cer
KEGG glycan G00724
Also called: III6P-Etn-Ap3-Cer; (Glc)1 (GlcNAc)1 (Man)1 (Cer)1

## Properties
- Mass: 527.5 (Cer)
- Composition: (Glc)1 (GlcNAc)1 (Man)1 (Cer)1
